# yobW

Organism: Bacillus subtilis 168
Source: DBTBS 4.1

Genes
Genes Synonyms Direction Genome position Function COG ID
yobW csk22 + 2084214..2084759

 

Operon evidence: upstream and downstream genes are in the opposite direction
Reference: Henriques AO, et al. (1997)

Promoters

Binding factor Regulation Location Absolute position Binding seq.(cis-element) Experimental evidence
SigK Promoter -43:+9 2084153..2084204 ATTTCAGCTACTATTTCCGACCGGATAAGCATACACTTCTCAACGGAGGGGA Henriques AO, et al. (1997): PE HM DB RG

Terminator

Terminator sequence Absolute position Position from stop codon Free energy [kcal/mol] Downstream of
CTAAAACATGTTCATCCTCCGGAGAGTAATAAATCGATGTTCCTTCTCTGCGCGATTTGACAAGCCGGAGATTTTTTAAAAATCTA
                >>>>>>>>>>>>>>>>>>>>>>>>         <<<<<<<<<<<<<<<<<<<<<
2084843..2084896
84..137
-21.0
yobW
